A compound

[Properties]
Formula: C62H90CoN13O15P
Exact mass: 1346.5749
Mol weight: 1347.36

[Reactions]
Cob(II)alamin <=> this compound (R00097)

[Pathways]
Porphyrin metabolism (map00860)
Metabolic pathways (map01100)

The compound described above: Aquacob(III)alamin
KEGG compound C00992
Also called: Aquacobalamin

[Cross-references]
CAS: 13422-52-1
PubChem: 4238
